D-xylose aldose-ketose-isomerase
KEGG reaction R01432

[Equation]
D-Xylose <=> D-Xylulose

[Compounds]
- D-Xylose (C00181, C5H10O5)
- D-Xylulose (C00310, C5H10O5)

[Substrate-product pairs]
- D-Xylose / D-Xylulose (RC00516)

[Pathways]
- Pentose and glucuronate interconversions (map00040)
- Metabolic pathways (map01100)

[Enzymes]
- xylose isomerase (EC 5.3.1.5)

[Orthologs]
- xylose isomerase (xylA, K01805): Arabidopsis AT5G57655; E. coli xylA

[Cross-references]
- RHEA: 22819
